Pathway figure: Proposed cellular mechanisms involved in insulin-stimulated androgen biosynthesis, PCOS-associated defects, free fatty acids-induced insulin resistance and increased androgen production, and PPARG actions
Paper: Insulin and hyperandrogenism in women with polycystic ovary syndrome. Catherine G. Baptiste, et al. J Steroid Biochem Mol Biol. ;122(1-3):42-52. PMC3846536, Fig. 3

Caption: Proposed cellular mechanisms involved in insulin-stimulated androgen biosynthesis, PCOS-associated defects, free fatty acids-induced insulin resistance and increased androgen production, and PPARγ actions. Insulin binds to its receptor resulting in tyrosine phosphorylation of the receptor and insulin receptor substrates (IRSs) such as the IRS-1. IRS-1 activates phosphoinositide-3-kinase (PI-3K) and Akt, which mediate insulin-stimulated glucose metabolism. Serine phosphorylation of IRS-1 prevents its binding with PI-3K and inhibits insulin signalling. Furthermore, serine phosphorylation of P450c17 increases its 17,20-lyase activity and thus androgen biosynthesis. Interestingly, serine phosphorylation of IRS-1 is constitutively increased in PCOS women and increased by fatty acids (FAs) accumulation, and PPARγ agonists increase tyrosine phosphorylation of IRS-1. On the other hand, insulin-stimulated androgen production has been shown to be reduced by specific inhibition of PI-3K and increased by specific inhibition of MEK. MEK/ERK activity was found to be constitutively reduced in PCOS women, activated by PPARγ agonists and inhibited by FFAs. It was also suggested that P450c17 activity may be stimulated by other players of the MAPK pathway, such as MKK3/6-p38 and MKK4/7-JNK, which are at least normally functional in women with PCOS, adapted from Baillargeon [].
